Reaction: Mani-EIIA + Mani-EIIBC-phosphate = Mani-EIIA-phosphate + Mani-EIIBC
Not balanced or not checked.
Compounds:
- Mani-EIIA (MNXM12198; seedM:cpd16198)
- Mani-EIIBC-phosphate (MNXM12201; seedM:cpd16201)
- Mani-EIIA-phosphate (MNXM12199; seedM:cpd16199)
- Mani-EIIBC (MNXM12200; seedM:cpd16200)

The same reaction in each source database:
- ModelSEED: Mani-EIIA-phosphate + Mani-EIIBC = Mani-EIIA + Mani-EIIBC-phosphate

Names: rbs_458

Source identifiers: ModelSEED rxn11146
MetaNetX MNXR136512
